MNXR188976: UMP transport in via proton symport

Reaction: PMF [side 1] + UMP [side 1] = PMF [side 2] + UMP [side 2]
Mass and charge balanced. Transport between compartments.
Compounds:
- PMF (MNXM01; mnx:PMF), H, charge 1, SMILES [H+]
- UMP (MNXM1104823; chebi:57865), C9H11N2O9P, charge -2, SMILES O=C1C=CN([C@@H]2O[C@H](COP(=O)([O-])[O-])[C@@H](O)[C@H]2O)C(=O)N1

The same reaction in each source database:
- BiGG UMPt6 (UMP transport in via proton symport): H+ [cytosol] + UMP C9H11N2O9P [cytosol] = H+ [extracellular] + UMP C9H11N2O9P [extracellular]
- ModelSEED rxn05665 (TRANS-RXNAVI-27988.ce.brachyexp.UMP_UMP; UMP transport in via proton symport): H+ [outside] + UMP [outside] = H+ [inside] + UMP [inside]
